AMP biosynthesis via salvage pathway in Streptococcus pneumoniae (strain ATCC BAA-255 / R6)

Class: Purine metabolism

Sub-pathway: AMP from ADP
Step 1 of 1: Adenylate kinase, gene adk (spr0210), UniProt Q8DRD4, EC 2.7.4.3
  AMP + ATP = 2 ADP [RHEA:12973]
  Location: Cytoplasm
  Function: Catalyzes the reversible transfer of the terminal phosphate group between ATP and AMP. Plays an important role in cellular energy homeostasis and in adenine nucleotide metabolism.
  Evidence for the pathway: by sequence model

Sub-pathway: AMP from adenine
Step 1 of 1: Adenine phosphoribosyltransferase, gene apt (spr1435), UniProt P63545, EC 2.4.2.7
  AMP + diphosphate = 5-phospho-alpha-D-ribose 1-diphosphate + adenine [RHEA:16609]
  Location: Cytoplasm
  Function: Catalyzes a salvage reaction resulting in the formation of AMP, that is energically less costly than de novo synthesis.
  Evidence for the pathway: by sequence model
